Follow‐up pathway for children with positive islet autoantibodies, adapted from Haller et al
UK best practice recommendations for children and young people <18 years with pre‐stage 3 type 1 diabetes, on behalf of the British Society for Paediatric Endocrinology and Diabetes (BSPED). Rachel E. J. Besser, et al. Diabet Med. 2025 Sep 23;42(11). PMC12535356, F3

Follow‐up pathway for children with positive islet autoantibodies, adapted from Haller et al.38 Clinic appointments are recommended according to the frequency of follow‐up. IAb = islet autoantibody to IAA, GADA, IA‐2A and ZnT8A. OGTT = oral glucose tolerance test
